Pathway figure: Osteoblasts subtye-derived EVs aggravated subchondral bone remodeling in OA progression
Paper: Bone remodeling stimulated by Wnt-mediated mitophagy regulated extracellular vesicles in subchondral bone contributes to osteoarthritis development. Yuyuan Gu, et al. Theranostics. 2025;15(18). PMC12486141, F7
Candidate Homo sapiens genes, from OCR of the figure and alias matching: CTNNB1, WIF1, PINK1
Candidate Mus musculus genes, from OCR of the figure and alias matching: Ctnnb1, Wif1, Pink1

Caption: Osteoblasts subtye-derived EVs aggravated subchondral bone remodeling in OA progression. Regulated by Wnt pathway, osteoblasts were heterogeneous in osteogenic differentiation and the activation of mitophagy will provide calcium phosphate for further mineralization. EVs from three OB subtypes inheriting the heterogeneity could promote osteogenic with functional miRNAs and calcium phosphate. Osteoblasts subtypes-derived EVs could accelerate the subchondral bone remodeling in OA progression, resulting in bone sclerosis and cartilage degeneration. Created by Biorender
